sep00250 in Staphylococcus epidermidis ATCC 12228
Subsystem of Genome-scale metabolic model of Staphylococcus epidermidis ATCC 12228 (BioModels MODEL2012220002), a genome-scale metabolic model of Staphylococcus epidermidis ATCC 12228. It holds 21 reactions and 21 genes.

1. Adenylosuccinate lyase, EC 4.3.2.2
   (S)-2-[5-Amino-1-(5-phospho-D-ribosyl)imidazole-4-carboxamido]succinate <-> 5-Amino-1-(5-Phospho-D-ribosyl)imidazole-4-carboxamide + Fumarate  (cytosol)
   Genes: NP_765148.1

2. Adenylsuccinate lyase, EC 4.3.2.2
   N6-(1,2-Dicarboxyethyl)-AMP <-> AMP + Fumarate  (cytosol)
   Genes: NP_765148.1

3. L-alanine dehydrogenase, EC 1.4.1.1
   L-Alanine + H2O + Nicotinamide adenine dinucleotide -> H+ + Nicotinamide adenine dinucleotide - reduced + Ammonium + Pyruvate  (cytosol)
   Genes: NP_764939.1

4. 1-pyrroline-5-carboxylate dehydrogenase, EC 1.2.1.88, 1.5.1.12
   1-Pyrroline-5-carboxylate + 2 H2O + Nicotinamide adenine dinucleotide -> L-Glutamate + H+ + Nicotinamide adenine dinucleotide - reduced  (cytosol)
   Genes: NP_765671.1

5. Glutamine synthetase, EC 6.3.1.2
   ATP + L-Glutamate + Ammonium -> ADP + L-Glutamine + H+ + Phosphate  (cytosol)
   Genes: NP_764542.1

6. Asparagine synthase (glutamine-hydrolysing), EC 6.3.5.4
   L-Aspartate + ATP + L-Glutamine + H2O -> AMP + L-Asparagine + L-Glutamate + H+ + Diphosphate  (cytosol)
   Genes: NP_764323.1

7. L-asparaginase, EC 3.5.1.1, 3.5.1.38, 3.5.5.4
   L-Asparagine + H2O -> L-Aspartate + Ammonium  (cytosol)
   Genes: NP_764722.1

8. Adenylosuccinate synthase, EC 6.3.4.4
   L-Aspartate + GTP + IMP -> N6-(1,2-Dicarboxyethyl)-AMP + GDP + 2 H+ + Phosphate  (cytosol)
   Genes: NP_763571.1

9. Argininosuccinate synthase, EC 6.3.4.5
   L-Aspartate + ATP + L-Citrulline -> AMP + N(omega)-(L-Arginino)succinate + H+ + Diphosphate  (cytosol)
   Genes: NP_764212.1

10. Argininosuccinate lyase, EC 4.3.2.1
   N(omega)-(L-Arginino)succinate -> L-Arginine + Fumarate  (cytosol)
   Genes: NP_764211.1

11. Aspartate carbamoyltransferase, EC 2.1.3.2
   L-Aspartate + Carbamoyl phosphate -> N-Carbamoyl-L-aspartate + H+ + Phosphate  (cytosol)
   Genes: NP_764431.1

12. Glutamate dehydrogenase  NAD, EC 1.4.1.2, 1.4.1.3, 1.4.1.4
   L-Glutamate + H2O + Nicotinamide adenine dinucleotide -> 2-Oxoglutarate + H+ + Nicotinamide adenine dinucleotide - reduced + Ammonium  (cytosol)
   Genes: NP_764209.1

13. 4-aminobutyrate transaminase, EC 2.6.1.19
   4-Aminobutanoate + 2-Oxoglutarate -> L-Glutamate + Succinic semialdehyde  (cytosol)
   Genes: NP_765703.1

14. Glutamate synthase  NADH2, EC 1.4.1.14
   2-Oxoglutarate + L-Glutamine + H+ + Nicotinamide adenine dinucleotide - reduced -> 2 L-Glutamate + Nicotinamide adenine dinucleotide  (cytosol)
   Genes: (NP_765583.1 and NP_765866.1) or (NP_765866.1 and NP_765867.1)

15. Glutamate synthase (NADPH), EC 1.4.1.13
   2-Oxoglutarate + L-Glutamine + H+ + Nicotinamide adenine dinucleotide phosphate - reduced -> 2 L-Glutamate + Nicotinamide adenine dinucleotide phosphate  (cytosol)
   Genes: NP_765866.1 and NP_765867.1

16. Carbamoyl-phosphate synthase (glutamine-hydrolysing), EC 6.3.5.5
   2 ATP + L-Glutamine + H2O + Bicarbonate -> 2 ADP + Carbamoyl phosphate + L-Glutamate + 2 H+ + Phosphate  (cytosol)
   Genes: NP_764433.1 and NP_764434.1

17. Glutamine-fructose-6-phosphate transaminase, EC 2.6.1.16
   D-Fructose 6-phosphate + L-Glutamine -> D-Glucosamine 6-phosphate + L-Glutamate  (cytosol)
   Genes: NP_765306.1

18. Glutamine phosphoribosyldiphosphate amidotransferase, EC 2.4.2.14
   L-Glutamine + H2O + 5-Phospho-alpha-D-ribose 1-diphosphate -> L-Glutamate + Diphosphate + 5-Phospho-beta-D-ribosylamine  (cytosol)
   Genes: NP_764323.1

19. Phosphoribosylformylglycinamidine synthase, EC 6.3.5.3
   ATP + N2-Formyl-N1-(5-phospho-D-ribosyl)glycinamide + L-Glutamine + H2O -> ADP + 2-(Formamido)-N1-(5-phospho-D-ribosyl)acetamidine + L-Glutamate + H+ + Phosphate  (cytosol)
   Genes: NP_764320.1 and NP_764321.1 and NP_764322.1

20. Glutaminase, EC 1.4.7.1, 3.5.1.38, 6.3.4.2, 6.3.5.2, 6.3.5.5, 6.3.5.4, 3.5.1.2, 1.4.1.13, 4.3.3.6
   L-Glutamine + H2O -> L-Glutamate + Ammonium  (cytosol)
   Genes: NP_764434.1

21. PUTA3, EC 1.5.1.12, 1.2.1.88
   L-Glutamate 5-semialdehyde + H2O + Nicotinamide adenine dinucleotide -> L-Glutamate + 2 H+ + Nicotinamide adenine dinucleotide - reduced  (cytosol)
   Genes: NP_765671.1